Targeting intracellular autophagic process for the treatment of post‐stroke ischemia/reperfusion injury
Targeting intracellular autophagic process for the treatment of post‐stroke ischemia/reperfusion injury. Jun Hu, et al. Animal Model Exp Med. 2025 Mar;8(3). PMC11904106, F4

Targeting HIF‐1ɑ (hypoxia‐inducible factor‐1ɑ) signaling pathway for the treatment of cerebral ischemic events

Candidate Homo sapiens genes, from OCR of the figure and alias matching: HIF1A, SETD2, ARNT, TP53, TP63, TP73, BNIP3, BCL2, BECN1, MTOR, RPTOR
